Pathway: gluconeogenesis
Organism: Prochlorococcus marinus (strain NATL1A)

Class: Carbohydrate biosynthesis

Member: Glucose-6-phosphate isomerase, gene pgi (NATL1_09931), UniProt A2C241, EC 5.3.1.9
  alpha-D-glucose 6-phosphate = beta-D-fructose 6-phosphate [RHEA:11816]
  Location: Cytoplasm
  Evidence for the pathway: by sequence model
Member: Triosephosphate isomerase, gene tpiA (NATL1_10641), UniProt A2C2B2, EC 5.3.1.1
  D-glyceraldehyde 3-phosphate = dihydroxyacetone phosphate [RHEA:18585]
  Location: Cytoplasm
  Function: Involved in the gluconeogenesis. Catalyzes stereospecifically the conversion of dihydroxyacetone phosphate (DHAP) to D-glyceraldehyde-3-phosphate (G3P).
  Evidence for the pathway: by sequence model
